Operon: acrR
Organism: Escherichia coli K-12 MG1655
Source: RegulonDB 14.5
Location: 485761-486408, forward strand
Promoter sequences: the transcription start is the capital letter

Genes in order:
1. acrR (b0464): DNA-binding transcriptional repressor AcrR

Transcription units:
- acrR, from promoter acrRp (sigma70), start -62 from acrR, sequence gatttcaaattggtcaatggtcaaaagttaataaacccattgctgcgtttatattatcgtCgtgctatggtacatacattc; repressed by AcrR. Unrated evidence, PMID 17426813.
